KRT16: innate immunity interactions
Curated in InnateDB. Organism: Homo sapiens.

Complex of 103 interactors (physical association). anti bait coimmunoprecipitation, peripheral blood, PMID 22278372
EGR1 interacts with KRT16 (physical association; KRT16 dna). chromatin immunoprecipitation assay, prostate cancer cell line, PMID 19032775